Bex3 (MGI:MGI:1338016)
GO-CAM causal activity model. Organism: Mus musculus.

Annotated activities:
- Bex3 has death receptor binding; input Ngfr [physical interaction: PMID 10764727]
- Bex3 acts causally upstream of or within extrinsic apoptotic signaling pathway via death domain receptors [physical interaction: PMID 10764727]
Other statements:
- Bex3 (located in cytoplasm) [sequence orthology: PMID 15958283]
- Bex3 (located in cytosol) [direct assay: PMID 10764727]